Organism: Homo sapiens

Ligands in cell-cell communication lists:
Adenosine triphosphate: listed by MetaLinksDB; metabolite inhibition; score 997
Cyclic AMP: listed by MetaLinksDB; metabolite activation; score 900
Potassium: listed by MEBOCOST; metabolite transporter; PMID 23226049, 24399968, 22050960, 24700710
Repaglinide: listed by MetaLinksDB; metabolite inhibition; score 962

Receptor: ABCC8
Protein name: ATP-binding cassette sub-family C member 8